Text mining of the figure suggests these Homo sapiens genes: PIK3CD, PML, GSK3B, PIK3R1, PIK3R2, PIK3R3, PIK3C3, SIRT1, TRAF2, UBTF, TOX4, SMAR, CCNB1, TP53, MDM2, FAS, APAF1, ZMAT3, PERP, CASP3, CYCS, TOX3, YWHAE, AKT1, AKT2, YWHAZ, YWHAG, EP300, YWHAB, YWHAH, YWHAQ, PPP2CA, SUMO1, SUMO2, SFN, CDKN2AIP, PRKDC, CCND3, CDK4, CDK5, RB1, CDK1, CCND1, ZMAT2, PTEN, GTSE1, CCNE2, RRM2, CDC25A, CHEK1, RNF20, MTOR, MTA2, HDAC3, HDAC1, SMARCB1, SMARCA4, HSPD1, CD82, THBS1, SMG1, DDB2, SESN1, TSC2, SESN2, PPM1D

Caption: Integrative visualization of the N3a effect in p53 signaling pathway: Venn diagrams in the upper left half of the figure illustrate the number of the: (1) molecules in both omics datasets, (2) deregulated proteins and (3) deregulated mRNAs, emphasizing on the divergent effect N3a has on the lymphoma proteome and transcriptome. Color-code bar-plot images in the upper right half of the figure (red: up-regulation; green: down-regulation) depict an overall common pattern of differential expression at the mRNA/protein level for the deregulated p53-related-genes in both omics analyses, corresponding to the three lymphoma cell lines of our study. Integrative protein–protein interaction network of the N3a-effect on p53-related-genes is visualized in the center of the figure using STRING and Cytoscape. Nodes indicate proteins and edges indicate the interactions between them, while color depicts regulation (red: increase; green: decrease). Around the networks, representative p53-selected proteins clustered according to their involvement to other pathways are shown in green–red–black gradient, representing the −log10 (adjusted p-value) (red: higher abundance in treated; green: lower abundance in treated; black: missing value). Color intensity reflects differences in abundance levels. The western blot image of TP3 and MDM2 is also included with the bar graphs showing the ratio of each band after the densitometry analysis
Paper: Interruption of p53-MDM2 Interaction by Nutlin-3a in Human Lymphoma Cell Models Initiates a Cell-Dependent Global Effect on Transcriptome and Proteome Level. Konstantina Psatha, et al. Cancers (Basel). 2023 Aug;15(15). PMC10417430, F4
Pathway figure: Interruption of p53-MDM2 Interaction by Nutlin-3a in Human Lymphoma Cell Models Initiates a Cell-Dependent Global Effect on Transcriptome and Proteome Level
